Organism: Homo sapiens
Source: CollecTRI2
Regulator class: DNA-binding transcription factor
Content: signed links from curated resources and from text mining of abstracts (ExTRI2); counts in brackets are statements of an increase or a decrease

Activated targets (39):
- ARNT (aryl hydrocarbon receptor nuclear translocator): ExTRI2; PMID 11394885
- BAX (BCL2 associated X, apoptosis regulator): ExTRI2; PMID 38100948
- BCL2L1 (BCL2 like 1): ExTRI2, GEREDB (4 up, 1 down); PMID 17341189, 15584888, 19940330, 28289717, 10875923
- BMAL1 (basic helix-loop-helix ARNT like 1): ExTRI2, SIGNOR (3 up, 0 down); PMID 24737872, 22753030
- CD28 (CD28 molecule): ExTRI2; PMID 22326581
- CDKN1A (cyclin dependent kinase inhibitor 1A): ExTRI2; PMID 18086663, 12858022
- CRY1 (cryptochrome circadian regulator 1): ExTRI2; PMID 22753030
- CYP2C19 (cytochrome P450 family 2 subfamily C member 19): NTNU Curated; PMID 19164466
- CYP2C8 (cytochrome P450 family 2 subfamily C member 8): GEREDB, NTNU Curated (2 up, 0 down); PMID 19164466
- CYP2C9 (cytochrome P450 family 2 subfamily C member 9): NTNU Curated; PMID 19164466
- CYP8B1 (cytochrome P450 family 8 subfamily B member 1): ExTRI2; PMID 25143535
- ELOVL3 (ELOVL fatty acid elongase 3): ExTRI2; PMID 25143535
- HIF1A (hypoxia inducible factor 1 subunit alpha): ExTRI2 (3 up, 0 down); PMID 30347534, 4713943, 21909688
- HMGB1 (high mobility group box 1): ExTRI2; PMID 36707200
- IGF2BP1 (insulin like growth factor 2 mRNA binding protein 1): ExTRI2; PMID 33811613
- IL17A (interleukin 17A): ExTRI2, TRRUST, SIGNOR, CytReg, DoRothEA_A (33 up, 1 down); PMID 19578368, 16990136, 18434325, 22989874, 25583575, 21674483, 18164222, 24362892 and 20 more
- IL17F (interleukin 17F): ExTRI2, CytReg; PMID 18164222, 18992745
- IL1B (interleukin 1 beta): ExTRI2 (3 up, 2 down); PMID 30455347, 37419402
- IL1R1 (interleukin 1 receptor type 1): NTNU Curated; PMID 20486123
- IL21 (interleukin 21): CytReg; PMID 18164222
- IL22 (interleukin 22): ExTRI2, TRRUST, CytReg, DoRothEA_A (6 up, 1 down); PMID 19578368, 18164222, 26149470, 38019650, 22383805, 34504008
- IL23A (interleukin 23 subunit alpha): ExTRI2; PMID 31013255
- IL23R (interleukin 23 receptor): ExTRI2, NTNU Curated; PMID 20486123, 20393462
- IL4I1 (interleukin 4 induced 1): ExTRI2; PMID 22326581
- IL6 (interleukin 6): ExTRI2, NTNU Curated (2 up, 0 down); PMID 20427770, 37419402
- INS (insulin): ExTRI2; PMID 30762474
- KLRB1 (killer cell lectin like receptor B1): GEREDB, NTNU Curated; PMID 20853485, 20486123
- MAP2K7 (mitogen-activated protein kinase kinase 7): ExTRI2; PMID 25673820
- MAPK1 (mitogen-activated protein kinase 1): ExTRI2; PMID 25673820
- NABP1 (nucleic acid binding protein 1): ExTRI2; PMID 16533169
- NFIL3 (nuclear factor, interleukin 3 regulated): ExTRI2; PMID 22753030
- NPAS2 (neuronal PAS domain protein 2): ExTRI2 (5 up, 1 down); PMID 21317191, 25212631
- NR1D1 (nuclear receptor subfamily 1 group D member 1): ExTRI2; PMID 22753030
- RORA (RAR related orphan receptor A): ExTRI2, NTNU Curated (2 up, 0 down); PMID 17601883
- SMAD2 (SMAD family member 2): ExTRI2; PMID 27791279
- TGFBR1 (transforming growth factor beta receptor 1): ExTRI2; PMID 27791279
- TNF (tumor necrosis factor): ExTRI2, NTNU Curated (2 up, 0 down); PMID 20427770, 37419402
- TP53 (tumor protein p53): ExTRI2; PMID 34504008
- VEGFA (vascular endothelial growth factor A): ExTRI2; PMID 30347534

Repressed targets (11):
- BIN2 (bridging integrator 2): ExTRI2; PMID 34948385
- CD274 (CD274 molecule): ExTRI2; PMID 30808674
- CSF2 (colony stimulating factor 2): ExTRI2; PMID 24812667
- FASLG (Fas ligand): GEREDB, NTNU Curated (0 up, 2 down); PMID 9881970, 14563113, 11550795
- FOXP3 (forkhead box P3): ExTRI2, GOA, NTNU Curated (0 up, 5 down); PMID 20427770, 17581589, 18585065
- HLA-DRB4 (major histocompatibility complex, class II, DR beta 4): ExTRI2; PMID 8614404
- IFNG (interferon gamma): ExTRI2, NTNU Curated (1 up, 1 down); PMID 20427770, 24812667
- IL2 (interleukin 2): ExTRI2, GEREDB, NTNU Curated (1 up, 3 down); PMID 10820242, 11550795, 23651196
- NLRP3 (NLR family pyrin domain containing 3): ExTRI2 (1 up, 1 down); PMID 30455347
- PTGER2 (prostaglandin E receptor 2): ExTRI2, NTNU Curated (0 up, 4 down); PMID 24812667
- TNFRSF10B (TNF receptor superfamily member 10b): ExTRI2; PMID 8614404

Targets with no sign in the literature, given a positive sign by the database's default rules (26):
- ATG13 (autophagy related 13): ExTRI2; PMID 23509291
- AURKA (aurora kinase A): ExTRI2; PMID 35259480
- AVPR1A (arginine vasopressin receptor 1A): ExTRI2; PMID 22753030
- CCR6 (C-C motif chemokine receptor 6): GEREDB; PMID 19050256
- CD36 (CD36 molecule (CD36 blood group)): ExTRI2; PMID 17601883
- DLL3 (delta like canonical Notch ligand 3): ExTRI2; PMID 35259480
- EIF3H (eukaryotic translation initiation factor 3 subunit H): ExTRI2; PMID 23524850
- EIF4EBP1 (eukaryotic translation initiation factor 4E binding protein 1): ExTRI2; PMID 24882593, 17562865, 14536067
- FABP4 (fatty acid binding protein 4): ExTRI2; PMID 17601883
- IL15 (interleukin 15): ExTRI2; PMID 17601883
- ITGB6 (integrin subunit beta 6): ExTRI2; PMID 30808674
- LRPPRC (leucine rich pentatricopeptide repeat containing): ExTRI2; PMID 11827465
- MAF1 (MAF1 negative regulator of RNA polymerase III): ExTRI2; PMID 28351924
- MKS1 (MKS transition zone complex subunit 1): ExTRI2; PMID 15326168
- MMP3 (matrix metallopeptidase 3): ExTRI2; PMID 35366568, 21853531
- MSTN (myostatin): ExTRI2; PMID 17601883
- PCK1 (phosphoenolpyruvate carboxykinase 1): ExTRI2; PMID 10555968
- PCNA (proliferating cell nuclear antigen): ExTRI2; PMID 35371140
- PTEN (phosphatase and tensin homolog): ExTRI2; PMID 23143395
- RAB1A (RAB1A, member RAS oncogene family): ExTRI2; PMID 37635626
- RPS6KB1 (ribosomal protein S6 kinase B1): ExTRI2; PMID 30534083, 17562865, 23524850, 14536067
- SLC7A1 (solute carrier family 7 member 1): ExTRI2; PMID 34181936
- SLC7A2 (solute carrier family 7 member 2): ExTRI2; PMID 10602018
- SULT2A1 (sulfotransferase family 2A member 1): ExTRI2; PMID 23211525
- TOB1 (transducer of ERBB2, 1): ExTRI2, NTNU Curated; PMID 24307243
- TUBB3 (tubulin beta 3 class III): ExTRI2; PMID 35259480

Regulator: RORC (RAR related orphan receptor C)
